Phenylalanine, tyrosine and tryptophan biosynthesis (KEGG pathway; reactions matched in BKMS-react)

1. L-quinate + NAD+ = 3-dehydroquinate + NADH + H+
   enzyme: hydroxycyclohexanecarboxylate dehydrogenase (EC 1.1.1.166); quinate/shikimate dehydrogenase (NAD+) (EC 1.1.1.24); shikimate dehydrogenase (NADP+) (EC 1.1.1.25) [Saccharomyces cerevisiae S288C ARO1; Escherichia coli K-12 aroE; Arabidopsis thaliana EMB3004; Bacillus subtilis subsp. subtilis str. 168 aroE]; quinate/shikimate dehydrogenase [NAD(P)+] (EC 1.1.1.282) [Escherichia coli K-12 ydiB]
   note: 3-Dehydroquinate was formerly called "5-Dehydroquinate" on old nomenclature system of numbering; natural substrates
   ids: KEGG R01872; MetaCyc QUINATE-5-DEHYDROGENASE-RXN_WOP,RXN-20483; SABIO-RK 12025,1936; BRENDA BR29276
2. L-quinate + NADP+ = 3-dehydroquinate + NADPH + H+
   enzyme: quinate/shikimate dehydrogenase (NAD+) (EC 1.1.1.24); shikimate dehydrogenase (NADP+) (EC 1.1.1.25) [Saccharomyces cerevisiae S288C ARO1; Escherichia coli K-12 aroE; Arabidopsis thaliana EMB3004; Bacillus subtilis subsp. subtilis str. 168 aroE]; quinate/shikimate dehydrogenase [NAD(P)+] (EC 1.1.1.282) [Escherichia coli K-12 ydiB]
   note: natural substrates
   ids: KEGG R06846; MetaCyc QUINATE-5-DEHYDROGENASE-RXN; SABIO-RK 6421; BRENDA BR48019
3. shikimate + NADP+ = 3-dehydroshikimate + NADPH + H+
   enzyme: shikimate dehydrogenase (NADP+) (EC 1.1.1.25) [Saccharomyces cerevisiae S288C ARO1; Escherichia coli K-12 aroE; Arabidopsis thaliana EMB3004; Bacillus subtilis subsp. subtilis str. 168 aroE]; quinate/shikimate dehydrogenase [NAD(P)+] (EC 1.1.1.282) [Escherichia coli K-12 ydiB]
   note: 3-Dehydroshikimate was formerly called "5-Dehydroshikimate" on old nomenclature system of numbering; natural substrates
   ids: KEGG R02413; MetaCyc RXN-11174,SHIKIMATE-5-DEHYDROGENASE-RXN; SABIO-RK 2351; BRENDA BR29283
4. ATP + shikimate = ADP + 3-phosphoshikimate
   enzyme: shikimate kinase (EC 2.7.1.71) [Saccharomyces cerevisiae S288C ARO1; Escherichia coli K-12 aroK, aroL; Arabidopsis thaliana SK1, SK2; Bacillus subtilis subsp. subtilis str. 168 aroK]
   note: natural substrates
   ids: KEGG R02412; MetaCyc SHIKIMATE-KINASE-RXN; SABIO-RK 2350; BRENDA BR47798
5. shikimate + NAD+ = 3-dehydroshikimate + NADH + H+
   enzyme: hydroxycyclohexanecarboxylate dehydrogenase (EC 1.1.1.166); quinate/shikimate dehydrogenase (NAD+) (EC 1.1.1.24); shikimate dehydrogenase (NADP+) (EC 1.1.1.25) [Saccharomyces cerevisiae S288C ARO1; Escherichia coli K-12 aroE; Arabidopsis thaliana EMB3004; Bacillus subtilis subsp. subtilis str. 168 aroE]; quinate/shikimate dehydrogenase [NAD(P)+] (EC 1.1.1.282) [Escherichia coli K-12 ydiB]
   note: natural substrates
   ids: KEGG R06847; MetaCyc RXN-11174_WOP,RXN-20484; SABIO-RK 12026,6422; BRENDA BR48020_WOP,BS394992
6. Shikimate + PQQ <=> 3-Dehydroshikimate + PQQH2
   enzyme: quinate/shikimate dehydrogenase (quinone) (EC 1.1.5.8)
   note: natural substrates
   ids: KEGG R02415
7. chorismate + L-glutamine = anthranilate + pyruvate + L-glutamate
   enzyme: anthranilate synthase (EC 4.1.3.27) [Saccharomyces cerevisiae S288C TRP2, TRP3; Escherichia coli K-12 trpE, trpGD; Arabidopsis thaliana ASB1, ASB2, ASA1, ASA2; Bacillus subtilis subsp. subtilis str. 168 pabA, trpE]
   note: natural substrates
   ids: KEGG R00986; MetaCyc ANTHRANSYN-RXN; SABIO-RK 1280; BRENDA BR3373
8. L-arogenate + NAD+ = L-tyrosine + NADH + CO2 + H+
   enzyme: prephenate dehydrogenase (EC 1.3.1.12) [Escherichia coli K-12 tyrA; Bacillus subtilis subsp. subtilis str. 168 tyrA]; arogenate dehydrogenase (EC 1.3.1.43); arogenate dehydrogenase (NADP+) (EC 1.3.1.78) [Arabidopsis thaliana TYRAAT1, TYRAAT2]; arogenate dehydrogenase [NAD(P)+] (EC 1.3.1.79)
   note: NADP+ (ec 1.3.1.79, see R00733); natural substrates
   ids: KEGG R00732; MetaCyc CYCLOHEXADIENYL-DEHYDROGENASE-RXN,RXN-14476_WOP; SABIO-RK 1095; BRENDA BR36825
9. L-arogenate = L-phenylalanine + H2O + CO2
   enzyme: prephenate dehydratase (EC 4.2.1.51) [Saccharomyces cerevisiae S288C PHA2; Escherichia coli K-12 pheA; Arabidopsis thaliana ADT1, ADT2, ADT6; Bacillus subtilis subsp. subtilis str. 168 pheA]; arogenate dehydratase (EC 4.2.1.91) [Arabidopsis thaliana ADT1, ADT2, ADT3, ADT4, ADT5, ADT6]
   note: natural substrates
   ids: KEGG R00691; MetaCyc CARBOXYCYCLOHEXADIENYL-DEHYDRATASE-RXN; SABIO-RK 1071; BRENDA BR48340
10. L-arogenate + NADP+ = L-tyrosine + NADPH + CO2 + H+
   enzyme: prephenate dehydrogenase (NADP+) (EC 1.3.1.13) [Saccharomyces cerevisiae S288C TYR1]; arogenate dehydrogenase (EC 1.3.1.43); arogenate dehydrogenase (NADP+) (EC 1.3.1.78) [Arabidopsis thaliana TYRAAT1, TYRAAT2]; arogenate dehydrogenase [NAD(P)+] (EC 1.3.1.79)
   note: NAD+ (ec 1.3.1.79, see R00732); natural substrates
   ids: KEGG R00733; MetaCyc RXN-14476,RXN-5682; SABIO-RK 1096; BRENDA BR48485
11. L-arogenate + oxaloacetate = prephenate + L-aspartate
   enzyme: aspartate transaminase (EC 2.6.1.1) [Homo sapiens GOT1L1, GOT1, GOT2; Mus musculus Got1l1, Got1, Got2; Saccharomyces cerevisiae S288C AAT2, AAT1; Escherichia coli K-12 aspC; Arabidopsis thaliana ASP1, ASP2, ASP3, ASP4, ASP5, PAT; Bacillus subtilis subsp. subtilis str. 168 aspB, yhdR]; aromatic-amino-acid transaminase (EC 2.6.1.57) [Saccharomyces cerevisiae S288C ARO8, ARO9; Escherichia coli K-12 tyrB]; aspartate-prephenate aminotransferase (EC 2.6.1.78) [Arabidopsis thaliana PAT]; glutamate-prephenate aminotransferase (EC 2.6.1.79) [Arabidopsis thaliana PAT]
   note: natural substrates
   ids: KEGG R01731; MetaCyc PREPHENATE-ASP-TRANSAMINE-RXN; SABIO-RK 1841; BRENDA BR48629
12. L-arogenate + 2-oxoglutarate = prephenate + L-glutamate
   enzyme: aspartate transaminase (EC 2.6.1.1) [Homo sapiens GOT1L1, GOT1, GOT2; Mus musculus Got1l1, Got1, Got2; Saccharomyces cerevisiae S288C AAT2, AAT1; Escherichia coli K-12 aspC; Arabidopsis thaliana ASP1, ASP2, ASP3, ASP4, ASP5, PAT; Bacillus subtilis subsp. subtilis str. 168 aspB, yhdR]; aromatic-amino-acid transaminase (EC 2.6.1.57) [Saccharomyces cerevisiae S288C ARO8, ARO9; Escherichia coli K-12 tyrB]; aspartate-prephenate aminotransferase (EC 2.6.1.78) [Arabidopsis thaliana PAT]; glutamate-prephenate aminotransferase (EC 2.6.1.79) [Arabidopsis thaliana PAT]
   note: natural substrates
   ids: KEGG R07276; MetaCyc PREPHENATE-TRANSAMINE-RXN; SABIO-RK 9205; BRENDA BR48630
13. L-serine + 1-C-(indol-3-yl)glycerol 3-phosphate = L-tryptophan + D-glyceraldehyde 3-phosphate + H2O
   enzyme: tryptophan synthase (EC 4.2.1.20) [Saccharomyces cerevisiae S288C TRP5; Escherichia coli K-12 trpA, trpB; Arabidopsis thaliana TSB2, TRPA1, TSA1, TSB1; Bacillus subtilis subsp. subtilis str. 168 trpA, trpB]
   note: multi-step reaction (see R02340+R00674); natural substrates, multi-step reaction
   ids: KEGG R02722; MetaCyc TRYPSYN-RXN; SABIO-RK 2612,8657; BRENDA BR405,BS1919,BS398923
14. L-serine + indole = L-tryptophan + H2O
   enzyme: tryptophanase (EC 4.1.99.1) [Escherichia coli K-12 tnaA]; tryptophan synthase (indole-salvaging) (EC 4.2.1.122); tryptophan synthase (EC 4.2.1.20) [Saccharomyces cerevisiae S288C TRP5; Escherichia coli K-12 trpA, trpB; Arabidopsis thaliana TSB2, TRPA1, TSA1, TSB1; Bacillus subtilis subsp. subtilis str. 168 trpA, trpB]
   note: multi-step reaction   intermediate (2-aminoacrylate Schiff base with PLP); natural substrates, multi-step reaction
   ids: KEGG R00674; MetaCyc RXN0-2382; SABIO-RK 1054; BRENDA BR49621
15. phosphoenolpyruvate + 3-phosphoshikimate = phosphate + 5-O-(1-carboxyvinyl)-3-phosphoshikimate
   enzyme: 3-phosphoshikimate 1-carboxyvinyltransferase (EC 2.5.1.19) [Saccharomyces cerevisiae S288C ARO1; Escherichia coli K-12 aroA; Arabidopsis thaliana At2g45300; Bacillus subtilis subsp. subtilis str. 168 aroA]
   note: natural substrates
   ids: KEGG R03460; MetaCyc 2.5.1.19-RXN; SABIO-RK 3254; BRENDA BR47516
16. phosphoenolpyruvate + D-erythrose 4-phosphate + H2O = 3-deoxy-D-arabino-hept-2-ulosonate 7-phosphate + phosphate
   enzyme: 3-deoxy-7-phosphoheptulonate synthase (EC 2.5.1.54) [Saccharomyces cerevisiae S288C ARO3, ARO4; Escherichia coli K-12 aroF, aroG, aroH; Arabidopsis thaliana DHS1, DHS2; Bacillus subtilis subsp. subtilis str. 168 aroA]; 3-deoxy-8-phosphooctulonate synthase (EC 2.5.1.55) [Escherichia coli K-12 kdsA; Arabidopsis thaliana KDSA1, KDSA2]
   note: multi-step reaction; natural substrates, multi-step reaction
   ids: KEGG R01826; MetaCyc DAHPSYN-RXN; SABIO-RK 1910; BRENDA BR47668,BS410936
17. N-(5-phospho-D-ribosyl)-anthranilate + diphosphate = anthranilate + 5-phospho-alpha-D-ribose 1-diphosphate
   enzyme: anthranilate phosphoribosyltransferase (EC 2.4.2.18) [Saccharomyces cerevisiae S288C TRP4; Escherichia coli K-12 trpGD; Arabidopsis thaliana PAT1; Bacillus subtilis subsp. subtilis str. 168 trpD]
   note: natural substrates
   ids: KEGG R01073; MetaCyc PRTRANS-RXN; SABIO-RK 1341; BRENDA BR47560
18. L-tyrosine + 2-oxoglutarate = 4-hydroxyphenylpyruvate + L-glutamate
   enzyme: aspartate transaminase (EC 2.6.1.1) [Homo sapiens GOT1L1, GOT1, GOT2; Mus musculus Got1l1, Got1, Got2; Saccharomyces cerevisiae S288C AAT2, AAT1; Escherichia coli K-12 aspC; Arabidopsis thaliana ASP1, ASP2, ASP3, ASP4, ASP5, PAT; Bacillus subtilis subsp. subtilis str. 168 aspB, yhdR]; alanine transaminase (EC 2.6.1.2) [Homo sapiens GPT, GPT2; Mus musculus Gpt, Gpt2; Saccharomyces cerevisiae S288C ALT1; Escherichia coli K-12 alaA, alaC; Arabidopsis thaliana ALAAT1, ALAAT2, GGAT1, GGAT2]; diiodotyrosine transaminase (EC 2.6.1.24); tryptophan transaminase (EC 2.6.1.27) [Arabidopsis thaliana ISS1, TAA1, TAR1, TAR2]; 2-aminoadipate transaminase (EC 2.6.1.39) [Homo sapiens AADAT; Mus musculus Aadat; Saccharomyces cerevisiae S288C ARO8]; branched-chain-amino-acid transaminase (EC 2.6.1.42) [Homo sapiens BCAT1, BCAT2; Mus musculus Bcat1, Bcat2; Saccharomyces cerevisiae S288C BAT1, BAT2; Escherichia coli K-12 ilvE; Arabidopsis thaliana BCAT1, BCAT2, BCAT3, BCAT5, BCAT6; Bacillus subtilis subsp. subtilis str. 168 ilvE, ilvK]; dihydroxyphenylalanine transaminase (EC 2.6.1.49); tyrosine transaminase (EC 2.6.1.5) [Homo sapiens TAT; Mus musculus Tat; Arabidopsis thaliana ISS1, TAT]; aromatic-amino-acid transaminase (EC 2.6.1.57) [Saccharomyces cerevisiae S288C ARO8, ARO9; Escherichia coli K-12 tyrB]; kynurenine-oxoglutarate transaminase (EC 2.6.1.7) [Homo sapiens AADAT, GOT2, KYAT1, KYAT3; Mus musculus Aadat, Got2, Kyat1, Kyat3; Saccharomyces cerevisiae S288C ARO9, BNA3]; glutamate-prephenate aminotransferase (EC 2.6.1.79) [Arabidopsis thaliana PAT]; histidinol-phosphate transaminase (EC 2.6.1.9) [Saccharomyces cerevisiae S288C HIS5; Escherichia coli K-12 hisC; Arabidopsis thaliana HISN6A, HISN6B; Bacillus subtilis subsp. subtilis str. 168 hisC]
   note: natural substrates
   ids: KEGG R00734; MetaCyc TYROSINE-AMINOTRANSFERASE-RXN; SABIO-RK 1097; BRENDA BR47696
19. L-phenylalanine + 2-oxoglutarate = phenylpyruvate + L-glutamate
   enzyme: aspartate transaminase (EC 2.6.1.1) [Homo sapiens GOT1L1, GOT1, GOT2; Mus musculus Got1l1, Got1, Got2; Saccharomyces cerevisiae S288C AAT2, AAT1; Escherichia coli K-12 aspC; Arabidopsis thaliana ASP1, ASP2, ASP3, ASP4, ASP5, PAT; Bacillus subtilis subsp. subtilis str. 168 aspB, yhdR]; diiodotyrosine transaminase (EC 2.6.1.24); tryptophan transaminase (EC 2.6.1.27) [Arabidopsis thaliana ISS1, TAA1, TAR1, TAR2]; 2-aminoadipate transaminase (EC 2.6.1.39) [Homo sapiens AADAT; Mus musculus Aadat; Saccharomyces cerevisiae S288C ARO8]; branched-chain-amino-acid transaminase (EC 2.6.1.42) [Homo sapiens BCAT1, BCAT2; Mus musculus Bcat1, Bcat2; Saccharomyces cerevisiae S288C BAT1, BAT2; Escherichia coli K-12 ilvE; Arabidopsis thaliana BCAT1, BCAT2, BCAT3, BCAT5, BCAT6; Bacillus subtilis subsp. subtilis str. 168 ilvE, ilvK]; tyrosine transaminase (EC 2.6.1.5) [Homo sapiens TAT; Mus musculus Tat; Arabidopsis thaliana ISS1, TAT]; aromatic-amino-acid transaminase (EC 2.6.1.57) [Saccharomyces cerevisiae S288C ARO8, ARO9; Escherichia coli K-12 tyrB]; aromatic-amino-acid-glyoxylate transaminase (EC 2.6.1.60); glutamine-phenylpyruvate transaminase (EC 2.6.1.64) [Homo sapiens KYAT1; Mus musculus Kyat1]; kynurenine-oxoglutarate transaminase (EC 2.6.1.7) [Homo sapiens AADAT, GOT2, KYAT1, KYAT3; Mus musculus Aadat, Got2, Kyat1, Kyat3; Saccharomyces cerevisiae S288C ARO9, BNA3]; aspartate-phenylpyruvate transaminase (EC 2.6.1.70); glutamate-prephenate aminotransferase (EC 2.6.1.79) [Arabidopsis thaliana PAT]; histidinol-phosphate transaminase (EC 2.6.1.9) [Saccharomyces cerevisiae S288C HIS5; Escherichia coli K-12 hisC; Arabidopsis thaliana HISN6A, HISN6B; Bacillus subtilis subsp. subtilis str. 168 hisC]; 2-aminobutyrate-2-oxoglutarate transaminase (EC 2.6.1.B23)
   note: Evidence suggests that in mammals mitochondrial aspartate aminotransferase (EC 2.6.1.1) catalyzes this reaction in the degradation of |FRAME: PHE| |CITS: [4623131] [16640556] [17442055]|.; natural substrates
   ids: KEGG R00694; MetaCyc RXN-10814; SABIO-RK 1074; BRENDA BS353519
20. N-(5-phospho-beta-D-ribosyl)anthranilate = 1-(2-carboxyphenylamino)-1-deoxy-D-ribulose 5-phosphate
   enzyme: phosphoribosylanthranilate isomerase (EC 5.3.1.24) [Saccharomyces cerevisiae S288C TRP1; Escherichia coli K-12 trpC; Arabidopsis thaliana PAI1, PAI2, PAI3; Bacillus subtilis subsp. subtilis str. 168 trpF]
   note: natural substrates
   ids: KEGG R03509; MetaCyc PRAISOM-RXN; SABIO-RK 15372; BRENDA BR48377
21. (1S,2R)-1-C-(indol-3-yl)glycerol 3-phosphate = indole + D-glyceraldehyde 3-phosphate
   enzyme: indole-3-glycerol-phosphate lyase (EC 4.1.2.8) [Arabidopsis thaliana TRPA1, TSA1]; tryptophan synthase (EC 4.2.1.20) [Saccharomyces cerevisiae S288C TRP5; Escherichia coli K-12 trpA, trpB; Arabidopsis thaliana TSB2, TRPA1, TSA1, TSB1; Bacillus subtilis subsp. subtilis str. 168 trpA, trpB]
   note: a part of multi-step reaction (ec 4.2.1.20, see R02722, R02340+R00674); natural substrates
   ids: KEGG R02340; MetaCyc RXN0-2381; SABIO-RK 9527; BRENDA BR48765,BS368282,BS383209
22. L-aspartate 4-semialdehyde + 1-deoxy-D-threo-hexo-2,5-diulose 6-phosphate = 2-amino-3,7-dideoxy-D-threo-hept-6-ulosonate + 2,3-dioxopropyl phosphate
   enzyme: 2-amino-3,7-dideoxy-D-threo-hept-6-ulosonate synthase (EC 2.2.1.10)
   note: possibly two-step reaction (aldehyde-lyase x2); natural substrates
   ids: KEGG R08568; MetaCyc RXN-10031; BRENDA BR50116
23. L-Tyr + O2 + H2O = 3-(4-hydroxyphenyl)-2-oxopropionic acid + NH3 + H2O2
   enzyme: L-glutamate oxidase (EC 1.4.3.11); L-lysine oxidase (EC 1.4.3.14); L-amino-acid oxidase (EC 1.4.3.2) [Homo sapiens IL4I1; Mus musculus Il4i1; Bacillus subtilis subsp. subtilis str. 168 yobN]
   note: natural substrates
   ids: KEGG R00729; MetaCyc RXN-12487; SABIO-RK 1092; BRENDA BS258978
24. L-phenylalanine + tetrahydrobiopterin + O2 = L-tyrosine + dihydrobiopterin + H2O
   enzyme: phenylalanine 4-monooxygenase (EC 1.14.16.1) [Homo sapiens PAH; Mus musculus Pah]; tryptophan 5-monooxygenase (EC 1.14.16.4) [Homo sapiens TPH1, TPH2; Mus musculus Tph1, Tph2]
   note: two-step reaction (see R07211+R04734); natural substrates
   ids: KEGG R01795; SABIO-RK 1884; BRENDA BS288214
25. quinate + pyrroloquinoline-quinone = 3-dehydroquinate + reduced pyrroloquinoline-quinone
   enzyme: quinate/shikimate dehydrogenase (quinone) (EC 1.1.5.8)
   note: 3-Dehydroquinate was formerly called "5-Dehydroquinate" on old nomenclature system of numbering; natural substrates
   ids: KEGG R01873; BRENDA BS371141
26. chorismate + NH4+ = anthranilate + pyruvate + H2O
   enzyme: anthranilate synthase (EC 4.1.3.27) [Saccharomyces cerevisiae S288C TRP2, TRP3; Escherichia coli K-12 trpE, trpGD; Arabidopsis thaliana ASB1, ASB2, ASA1, ASA2; Bacillus subtilis subsp. subtilis str. 168 pabA, trpE]
   note: natural substrates
   ids: KEGG R00985; SABIO-RK 1279; BRENDA BS380574
27. 3-dehydroquinate = 3-dehydroshikimate + H2O
   enzyme: 3-dehydroquinate dehydratase (EC 4.2.1.10) [Saccharomyces cerevisiae S288C ARO1; Escherichia coli K-12 aroD; Arabidopsis thaliana EMB3004; Bacillus subtilis subsp. subtilis str. 168 aroD, yqhS]
   note: natural substrates
   ids: KEGG R03084; MetaCyc 3-DEHYDROQUINATE-DEHYDRATASE-RXN; SABIO-RK 2924; BRENDA BR401
28. L-phenylalanine + pyruvate = phenylpyruvate + L-alanine
   enzyme: alanine-oxo-acid transaminase (EC 2.6.1.12); glutamine-pyruvate transaminase (EC 2.6.1.15); alanine-glyoxylate transaminase (EC 2.6.1.44) [Homo sapiens AGXT, AGXT2; Mus musculus Agxt, Agxt2; Saccharomyces cerevisiae S288C AGX1; Arabidopsis thaliana AGT2, AGT3, At3g08860, GGAT1, GGAT2, AGT1]; serine-pyruvate transaminase (EC 2.6.1.51) [Homo sapiens AGXT; Mus musculus Agxt; Arabidopsis thaliana AGT1]; aromatic-amino-acid transaminase (EC 2.6.1.57) [Saccharomyces cerevisiae S288C ARO8, ARO9; Escherichia coli K-12 tyrB]; phenylalanine(histidine) transaminase (EC 2.6.1.58); glutamine-phenylpyruvate transaminase (EC 2.6.1.64) [Homo sapiens KYAT1; Mus musculus Kyat1]
   note: natural substrates
   ids: KEGG R00692; MetaCyc 2.6.1.58-RXN; SABIO-RK 1072; BRENDA BR47420
29. L-tyrosine + pyruvate = 3-(4-hydroxyphenyl)-2-oxopropanoate + L-alanine
   enzyme: alanine-oxo-acid transaminase (EC 2.6.1.12); alanine-glyoxylate transaminase (EC 2.6.1.44) [Homo sapiens AGXT, AGXT2; Mus musculus Agxt, Agxt2; Saccharomyces cerevisiae S288C AGX1; Arabidopsis thaliana AGT2, AGT3, At3g08860, GGAT1, GGAT2, AGT1]; tyrosine transaminase (EC 2.6.1.5) [Homo sapiens TAT; Mus musculus Tat; Arabidopsis thaliana ISS1, TAT]; serine-pyruvate transaminase (EC 2.6.1.51) [Homo sapiens AGXT; Mus musculus Agxt; Arabidopsis thaliana AGT1]; phenylalanine(histidine) transaminase (EC 2.6.1.58)
   note: natural substrates
   ids: KEGG R09254; MetaCyc RXN3O-4157; SABIO-RK 9834; BRENDA BS353950
30. L-phenylalanine + H2O + NAD+ = phenylpyruvate + NH3 + NADH + H+
   enzyme: alanine dehydrogenase (EC 1.4.1.1) [Bacillus subtilis subsp. subtilis str. 168 ald]; tryptophan dehydrogenase (EC 1.4.1.19); phenylalanine dehydrogenase (EC 1.4.1.20); L-amino-acid dehydrogenase (EC 1.4.1.5); valine dehydrogenase (NADP+) (EC 1.4.1.8); leucine dehydrogenase (EC 1.4.1.9) [Bacillus subtilis subsp. subtilis str. 168 yqiT]
   note: natural substrates
   ids: KEGG R00688; MetaCyc PHENYLALANINE-DEHYDROGENASE-RXN; SABIO-RK 1068; BRENDA BR33796
31. L-phenylalanine + O2 + H2O = phenylpyruvate + NH3 + H2O2
   enzyme: L-lysine oxidase (EC 1.4.3.14); L-amino-acid oxidase (EC 1.4.3.2) [Homo sapiens IL4I1; Mus musculus Il4i1; Bacillus subtilis subsp. subtilis str. 168 yobN]; phenylalanine 2-monooxygenase (EC 1.13.12.9)
   note: natural substrates
   ids: KEGG R00689; MetaCyc RXN-17130; SABIO-RK 1069; BRENDA BS258989
32. prephenate = phenylpyruvate + H2O + CO2
   enzyme: prephenate dehydratase (EC 4.2.1.51) [Saccharomyces cerevisiae S288C PHA2; Escherichia coli K-12 pheA; Arabidopsis thaliana ADT1, ADT2, ADT6; Bacillus subtilis subsp. subtilis str. 168 pheA]; arogenate dehydratase (EC 4.2.1.91) [Arabidopsis thaliana ADT1, ADT2, ADT3, ADT4, ADT5, ADT6]
   note: natural substrates
   ids: KEGG R01373; MetaCyc PREPHENATEDEHYDRAT-RXN; SABIO-RK 1575; BRENDA BR3398
33. prephenate + NAD+ = 4-hydroxyphenylpyruvate + CO2 + NADH + H+
   enzyme: prephenate dehydrogenase (EC 1.3.1.12) [Escherichia coli K-12 tyrA; Bacillus subtilis subsp. subtilis str. 168 tyrA]; prephenate dehydrogenase (NADP+) (EC 1.3.1.13) [Saccharomyces cerevisiae S288C TYR1]; arogenate dehydrogenase [NAD(P)+] (EC 1.3.1.79)
   note: natural substrates
   ids: KEGG R01728; MetaCyc PREPHENATEDEHYDROG-RXN; SABIO-RK 1839; BRENDA BR36797
34. prephenate + NADP+ = 4-hydroxyphenylpyruvate + CO2 + NADPH + H+
   enzyme: prephenate dehydrogenase (EC 1.3.1.12) [Escherichia coli K-12 tyrA; Bacillus subtilis subsp. subtilis str. 168 tyrA]; prephenate dehydrogenase (NADP+) (EC 1.3.1.13) [Saccharomyces cerevisiae S288C TYR1]; arogenate dehydrogenase (NADP+) (EC 1.3.1.78) [Arabidopsis thaliana TYRAAT1, TYRAAT2]; arogenate dehydrogenase [NAD(P)+] (EC 1.3.1.79)
   note: natural substrates
   ids: KEGG R01730; MetaCyc PREPHENATE-DEHYDROGENASE-NADP+-RXN; SABIO-RK 1840; BRENDA BR36798
35. 5-O-(1-carboxyvinyl)-3-phosphoshikimate = chorismate + phosphate
   enzyme: chorismate synthase (EC 4.2.3.5) [Saccharomyces cerevisiae S288C ARO2; Escherichia coli K-12 aroC; Arabidopsis thaliana EMB1144; Bacillus subtilis subsp. subtilis str. 168 aroC]
   note: natural substrates
   ids: KEGG R01714; MetaCyc CHORISMATE-SYNTHASE-RXN; SABIO-RK 1826; BRENDA BR16094
36. 3-deoxy-D-arabino-hept-2-ulosonate 7-phosphate = 3-dehydroquinate + phosphate
   enzyme: 3-dehydroquinate dehydratase (EC 4.2.1.10) [Saccharomyces cerevisiae S288C ARO1; Escherichia coli K-12 aroD; Arabidopsis thaliana EMB3004; Bacillus subtilis subsp. subtilis str. 168 aroD, yqhS]; 3-dehydroquinate synthase (EC 4.2.3.4) [Saccharomyces cerevisiae S288C ARO1; Escherichia coli K-12 aroB; Arabidopsis thaliana DHQS; Bacillus subtilis subsp. subtilis str. 168 aroB]
   note: multi-step reaction; natural substrates, multi-step reaction
   ids: KEGG R03083; MetaCyc 3-DEHYDROQUINATE-SYNTHASE-RXN; SABIO-RK 2923; BRENDA BR16093
37. 1-(2-carboxyphenylamino)-1-deoxy-D-ribulose 5-phosphate = 1-C-(indol-3-yl)glycerol 3-phosphate + CO2 + H2O
   enzyme: indole-3-glycerol-phosphate synthase (EC 4.1.1.48) [Saccharomyces cerevisiae S288C TRP3; Escherichia coli K-12 trpC; Arabidopsis thaliana IGPS; Bacillus subtilis subsp. subtilis str. 168 trpC]
   note: natural substrates
   ids: KEGG R03508; MetaCyc IGPSYN-RXN; SABIO-RK 3296; BRENDA BR307
38. 2-amino-3,7-dideoxy-D-threo-hept-6-ulosonate + H2O + NAD+ = 3-dehydroquinate + NH3 + NADH + H+
   enzyme: 3-dehydroquinate synthase II (EC 1.4.1.24)
   note: two-step reaction (oxidative deamination, cyclization)   possibly intermediate (3,7-dideoxy-D-threo-hept-2,6-diulosonic acid); natural substrates
   ids: KEGG R08569; MetaCyc RXN-10032; BRENDA BR50242
39. Chorismate = prephenate
   enzyme: chorismate mutase (EC 5.4.99.5) [Saccharomyces cerevisiae S288C ARO7; Escherichia coli K-12 pheA, tyrA; Arabidopsis thaliana CM1, CM2, CM3; Bacillus subtilis subsp. subtilis str. 168 aroA, aroH]
   note: natural substrates
   ids: KEGG R01715; MetaCyc CHORISMATEMUT-RXN; SABIO-RK 1827; BRENDA BR252
Gene names in square brackets are Swiss-Prot proteins with that EC number.